Pathway: dUMP biosynthesis
Organism: Burkholderia mallei (strain NCTC 10229)

Class: Pyrimidine metabolism

Sub-pathway: dUMP from dCTP (dUTP route)
Step 1 of 2: dCTP deaminase, gene dcd (BMA10229_A2987), UniProt A2SAG2, EC 3.5.4.13
  dCTP + H2O + H(+) = dUTP + NH4(+) [RHEA:22680]
  Evidence for the pathway: by sequence model
Step 2 of 2: Deoxyuridine 5'-triphosphate nucleotidohydrolase, gene dut (BMA10229_A1036), UniProt A2S504, EC 3.6.1.23
  dUTP + H2O = dUMP + diphosphate + H(+) [RHEA:10248]
  Cofactors: Mg(2+)
  Function: This enzyme is involved in nucleotide metabolism: it produces dUMP, the immediate precursor of thymidine nucleotides and it decreases the intracellular concentration of dUTP so that uracil cannot be incorporated into DNA.
  Evidence for the pathway: by sequence model
